Reaction: D-Glyceraldehyde 3-phosphate + D-Fructose 6-phosphate <-> D-Xylulose 5-phosphate + D-Erythrose 4-phosphate (SABIO-RK)

Escherichia coli: transketolase (EC 2.2.1.1), tktA (P27302). Source: Transketolase A of Escherichia coli K12. Purification and properties of the enzyme from recombinant strains (PMID 7607225).
  - D-Xylulose 5-phosphate + D-Erythrose 4-phosphate => D-Fructose 6-phosphate + D-Glyceraldehyde 3-phosphate; rate law Michaelis-Menten; recombinant; pH 8.5, 30 °C; Vmax 0.001833 katal g^-1, Km(D-Erythrose 4-phosphate) 9e-05 M